Reaction: 2-Acyl-sn-glycero-3-phospho-1D-myo-inositol + Fatty acid = 1-Phosphatidyl-D-myo-inositol + H2O
Not balanced or not checked.
Compounds:
- 2-Acyl-sn-glycero-3-phospho-1D-myo-inositol (MNXM1562490; keggC:C22400), C10H18O12P*, charge 0, SMILES [*]C(=O)O[C@H](CO)COP(=O)(O)O[C@@H]1[C@H](O)[C@H](O)[C@@H](O)[C@H](O)[C@H]1O
- Fatty acid (MNXM739606; keggC:C00162), CHO2*, charge 0, SMILES [*]C(=O)O
- 1-Phosphatidyl-D-myo-inositol (MNXM730330; keggC:C01194), C11H17O13P*2, charge 0, SMILES [*]C(=O)OCC(COP(=O)(O)O[C@@H]1[C@H](O)[C@H](O)[C@@H](O)[C@H](O)[C@H]1O)OC([*])=O
- H2O (WATER; mnx:WATER), H2O, charge 0, SMILES [H]O[H]

The same reaction in each source database:
- KEGG: 1-Phosphatidyl-D-myo-inositol + H2O <=> 2-Acyl-sn-glycero-3-phospho-1D-myo-inositol + Fatty acid

Names: phospholipid sn-1 acylhydrolase
EC numbers: 3.1.1.118 (phospholipid sn-1 acylhydrolase)
Source identifiers: KEGG R12795
MetaNetX MNXR198995
